Reaction: 4 an oxidized c-type cytochrome (MNXM230) + 2 H2O (WATER) = 4 Cytochrome c2 (MNXM731962) + O2 (MNXM735438)
Not balanced or not checked.
Compounds:
- an oxidized c-type cytochrome (MNXM230; metacycM:Cytochromes-C-Oxidized), C34H32FeN4O4S2*2, charge -1, SMILES [*]SC(C)C1=C(C)C2=CC3=C(C(C)S[*])C(C)=C4C=C5C(C)=C(CCC(=O)[O-])C6=[N+]5[Fe-]5(N7C(=CC1=[N+]25)C(C)=C(CCC(=O)[O-])C7=C6)N43
- H2O (WATER; mnx:WATER), H2O, charge 0, SMILES [H]O[H]
- Cytochrome c2 (MNXM731962; seedM:cpd00110), C42H42FeN8O8S2*4, charge -2, SMILES [*]NC(=O)[C@H](CSC(C)C1=C(C)C2=N/C1=C\C1=C(C)C(CCC(=O)[O-])=C3/C=C4\N=C(/C=C5/C(C)=C(C(C)SC[C@H](NC([*])=O)C(=O)N[*])/C(=C/2)N5[Fe]N13)C(C)=C4CCC(=O)[O-])NC([*])=O
- O2 (MNXM735438; chebi:15379), O2, charge 0, SMILES O=O

The same reaction in each source database:
- ModelSEED: O2 + 4 H+ + 4 Cytochrome c2+ = 2 H2O + 4 Cytochromes-C-Oxidized

Names: Cytochrome-c oxidase; rxn234_m
EC numbers: 1.9.3.1 (Transferred entry: 7.1.1.9)
Source identifiers: ModelSEED rxn32937
MetaNetX MNXR180237
